A microbial biotransformation rule
Aerobic Likelihood: Unlikely
EAWAG-BBD Reaction(s):
- (1-Methylpentyl)succinyl-CoA (CCCCC(C)C(CC([O-])=O)C(=O)SCCNC(=O)CCNC(=O)C(O)C(C)(C)COP(O)(=O)OP(O)(=O)OCC1OC(C(O)C1OP(O)(O)=O)n1cnc2c(N)ncnc12) => (2-Methylhexyl)malonyl-CoA (CCCCC(C)CC(C([O-])=O)C(=O)SCCNC(=O)CCNC(=O)C(O)C(C)(C)COP(O)(=O)OP(O)(=O)OCC1OC(C(O)C1OP(O)(O)=O)n1cnc2c(N)ncnc12); catalysed by methylmalonyl-CoA mutase (EC 5.4.99.2); reference: Wilkes H, Rabus R, Fischer T, Armstroff A, Behrends A, Widdel F. Arch Microbiol (2002) 177(3): 235-43.
Comments:
Carbon chain rearrangement; the 2 carbon can have H, methyl or carboxylate substituents. Based on methylmalonyl-CoA mutase EC 5.4.99.2 and isobutyryl-CoA mutase EC 5.4.99.13 (see Figure 1 of Ratnatilleke et al., 1999). CoA ligation to the terminal carboxyl group occurs prior to the reaction but is bypassed in this rule for simplification.
Similarities:
bt0268: 1-MethylcarboxylCoA --> 1-MethylenecarboxylCoA
Enzymes whose known reactions match this rule in silico (enviLink): methylmalonyl-CoA mutase (EC 5.4.99.2).

Rule bt0312: 1-MethylenecarboxylCoA -> 1-MethylcarboxylCoA.